trans-Fatty acids promote p53-dependent apoptosis triggered by cisplatin-induced DNA interstrand crosslinks via the Nox-RIP1-ASK1-MAPK pathway
trans-Fatty acids promote p53-dependent apoptosis triggered by cisplatin-induced DNA interstrand crosslinks via the Nox-RIP1-ASK1-MAPK pathway. Yusuke Hirata, et al. Sci Rep. 2021;11:10350. PMC8121903, F6

A schematic model for two distinct EA-mediated pro-apoptotic signaling pathways in response to DNA damage. Industrial TFAs such as EA and LEA promote cell death triggered by Dox (a DSB-inducing agent) and CDDP (an ICL-inducing agent) through two distinct pro-apoptotic signaling pathways. Upon Dox exposure, TFAs enforce mitochondrial ROS generation via the mitochondrial JNK-Sab (a JNK adaptor protein localized at outer membrane of mitochondria) axis, which in turn enhance JNK/p38 MAPK activation, and consequently promote apoptosis independently of ASK1 and p53. On the other hand, upon CDDP exposure, TFAs drive Nox/RIP1-dependent ROS generation, and thereby enhance activation of the ASK1-p38/JNK MAPK pathway, leading to increased p53-dependent apoptosis. The latter mechanism possibly accounts for TFA-mediated promoting effect on cell death induced by acetaldehyde, a major endogenous source of ICLs that accumulates by unhealthy lifestyle behaviors, such as cigarette smoking and alcohol drinking, or decreased acetaldehyde metabolism. Through these mechanisms, TFAs may contribute to the development and progression of TFA-related diseases, including cardiovascular diseases and neurodegenerative disorders, closely related to DNA damage along with individual difference in lifestyle factors and acetaldehyde metabolism.
